Causal activity model. Organism: Homo sapiens, Zika virus ZIKV/H. sapiens/FrenchPolynesia/10087PF/2013.

1. molecular adaptor activity, enabled by A0A024B7W1 [direct assay: PMID 35793002]
   input: CEP63 [PMID 35793002]
   occurs in: centrosome [PMID 35793002]
   part of: negative regulation of innate immune response [PMID 35793002]
   directly positively regulates (+) step 2 (CEP63 molecular adaptor activity) [direct assay: PMID 35793002]

2. molecular adaptor activity, enabled by CEP63 [direct assay: PMID 35793002]
   input: DTX4 [PMID 35793002]
   occurs in: centrosome [PMID 35793002]
   part of: negative regulation of innate immune response [PMID 35793002]
   directly positively regulates (+) step 3 (DTX4 ubiquitin protein ligase activity) [direct assay: PMID 35793002]

3. ubiquitin protein ligase activity, enabled by DTX4 [direct assay: PMID 35793002]
   input: TBK1 [PMID 35793002]
   occurs in: centrosome [PMID 35793002]
   part of: negative regulation of innate immune response (part of proteasomal protein catabolic process) [PMID 35793002]
   directly negatively regulates (-) step 4 (TBK1 protein serine/threonine kinase activity) [direct assay: PMID 35793002]

4. protein serine/threonine kinase activity, enabled by TBK1 [direct assay: PMID 14703513]
   input: IRF3 [PMID 14703513]
   occurs in: cytoplasm [PMID 21813773]
   part of: innate immune response [PMID 25636800]

Gene products: A0A024B7W1, CEP63, DTX4, IRF3, TBK1

Model: Zika virus inhibition of TBK1 via CEP63 binding and centrosome disorganization (Human-Zika virus)